TCS signaling pathway and role of bacterial histidine kinase in gene regulation
Bacterial Histidine Kinase and the Development of Its Inhibitors in the 21st Century. Ragib Ahsan, et al. Antibiotics (Basel). 2024 Jul;13(7). PMC11274179, F1

The TCS signaling pathway and role of bacterial histidine kinase in gene regulation. DHp domain-Dimerization and histidine phosphotransfer domain; C A domain-Catalytic and ATP binding domain; H-box-Highly conserved histidine residue; P-Phosphoryl group
